MNXR193926: reaction in the MetaNetX namespace

Reaction: N-acetyl-alpha-neuraminate = 2-deoxy-2,3-dehydro-N-acetylneuraminate + H2O
Mass and charge balanced.
Compounds:
- N-acetyl-alpha-neuraminate (MNXM1106048; chebi:58770), C11H18NO9, charge -1, SMILES CC(=O)N[C@H]1[C@H]([C@H](O)[C@H](O)CO)O[C@@](O)(C(=O)[O-])C[C@@H]1O
- 2-deoxy-2,3-dehydro-N-acetylneuraminate (MNXM34985; chebi:229229), C11H16NO8, charge -1, SMILES CC(=O)N[C@H]1[C@H]([C@H](O)[C@H](O)CO)OC(C(=O)[O-])=C[C@@H]1O
- H2O (WATER; mnx:WATER), H2O, charge 0, SMILES [H]O[H]
EC numbers: 4.2.1

The same reaction in each source database:
- MetaCyc RXN0-7368: N-acetyl-alpha-neuraminate <= 2-deoxy-2,3-dehydro-N-acetylneuraminate + H2O
- Rhea 78523: 2-deoxy-2,3-dehydro-N-acetylneuraminate + H2O = N-acetyl-alpha-neuraminate
